AGPAT2 (Homo sapiens): relations recorded in Recon X
These relations were computed from reaction records, so a cited paper may support only one of the underlying steps.

AGPAT2 catalyses a step that follows the step catalysed by SLC27A4 [PMID 9, 2009, 10518211, 12856180, 20086080].
AGPAT2 catalyses a step that precedes the step catalysed by AACS [PMID 7061490, 9212163, 9461603, 10843999, 12623130, 15367102 and 10 more]; ACAT2 [PMID 15733928]; ACLY [PMID 1371749, 2295639, 9212163, 9461603, 15367102, 16495223 and 14 more]; ACOT12 [PMID 238571, 2901103, 10843999, 14086739]; ACOT6 [PMID 9153233, 10092594, 10578051, 10817395, 10944470, 11013297 and 4 more]; ACP2 [PMID 3741411, 6884990, 10884298, 12239217, 12543708, 15026425]; ACP3 [PMID 3741411, 6884990, 10884298, 12239217, 12543708, 15026425]; ACP5 [PMID 3741411, 6884990, 10884298, 12239217, 12543708, 15026425]; ACP6 [PMID 3741411, 6884990, 10884298, 12239217, 12543708, 15026425]; ACSBG2 [PMID 9212163, 9461603, 10954726, 12975357, 15367102, 16371355 and 10 more]; ACSL1 [PMID 1531127, 9212163, 9461603, 10548543, 15292367, 15367102 and 10 more]; ACSL3 [PMID 1531127, 9212163, 9461603, 10548543, 11889465, 12525535 and 14 more]; ACSL4 [PMID 9212163, 9461603, 11889465, 12525535, 15292367, 15367102 and 10 more]; ACSL5 [PMID 1531127, 9212163, 9461603, 10548543, 15367102, 16495223 and 9 more]; ACSS2 [PMID 9212163, 9461603, 10843999, 12623130, 15367102, 16495223 and 7 more]; ALDH1A3 [PMID 6884990, 12810727]; ALDH3A1 [PMID 6884990, 12810727]; ALDH3B1 [PMID 6884990, 12810727]; ALDH3B2 [PMID 6884990, 12810727]; ALPG [PMID 3741411, 6884990, 10884298, 12239217, 12543708, 15026425]; ALPI [PMID 3741411, 6884990, 10884298, 12239217, 12543708, 15026425]; ALPL [PMID 3741411, 6884990, 10884298, 12239217, 12543708, 15026425]; ALPP [PMID 3741411, 6884990, 10884298, 12239217, 12543708, 15026425]; BAAT [PMID 9153233, 10092594, 10578051, 10817395, 10884298, 10944470 and 6 more]; CDS1 [PMID 3718705, 9115637, 9212163, 9407135, 9461603, 15367102 and 8 more].
AGPAT2 catalyses a step that precedes the step catalysed by CHAT [PMID 10861222]; CPT1A [PMID 44, 3955080, 7551818, 7977144, 8214594, 8491807 and 29 more]; CPT1B [PMID 44, 3955080, 7551818, 7977144, 8214594, 8491807 and 29 more]; CPT1C [PMID 44, 3955080, 7551818, 7977144, 8214594, 8491807 and 28 more]; CPT2 [PMID 44, 1528846, 3955080, 7551818, 7977144, 8214594 and 29 more]; DGKA; DGKB; DGKD; DGKG; DGKH; DGKI; DGKQ; DGKZ; ENPP1 [PMID 3741411, 6884990, 10884298, 12239217, 12543708, 15026425]; FASN [PMID 11756679, 15507492]; GLYCTK [PMID 4561013, 12815048]; GPD2 [PMID 1924964, 2009071, 2884217, 7341659, 10843999]; IDH1 [PMID 1735445, 1988962, 2355017, 6361812, 7892212]; IDH2 [PMID 1735445, 1988962, 2355017, 6361812, 7892212]; LEFTY1 [PMID 438652, 6173037, 10749848, 10884298, 15026425]; NUDT12 [PMID 3741411, 6884990, 10884298, 12239217, 12543708, 15026425]; PLD2 [PMID 3135804, 11182251]; PLPP1; PLPP2; PLPP3.
AGPAT2 catalyses a step that precedes the step catalysed by PYCR1 [PMID 438652, 6173037, 10749848, 10884298, 15026425]; PYCR2 [PMID 438652, 6173037, 10749848, 10884298, 15026425]; PYCR3 [PMID 438652, 6173037, 10749848, 10884298, 15026425]; SLC25A16 [PMID 9212163, 9461603, 11158296, 14598172, 15367102, 16495223 and 9 more]; SLC27A2 [PMID 9212163, 9461603, 10198260, 10479480, 10749848, 11591435 and 16 more]; SLC27A3 [PMID 16357361, 16868315, 17495600, 17901542]; SLC27A4 [PMID 9, 2009, 10518211, 12856180, 15653672, 16357361 and 4 more]; SLC27A5 [PMID 9212163, 9461603, 10479480, 10749848, 11980911, 15367102 and 12 more]; SLC27A6 [PMID 16357361, 16868315, 17495600, 17901542].
AGPAT2 controls consumption of 1-octadec-9-enoylglycero-3-phosphate.
AGPAT2 controls production of coenzyme A(4-) [PMID 9212163, 9461603, 15367102, 16495223, 16620771, 16704971 and 5 more]; phosphatidate(2-) [PMID 9212163, 9461603, 15367102, 16495223, 16620771, 16704971 and 5 more].